Organism: Mus musculus

Receptors in cell-cell communication lists:
Cxcr4 (C-X-C chemokine receptor type 4): listed by CellTalkDB, ConnectomeDB2025, LIANA mouse consensus, NicheNet v1; inferred from the human pair; predicted; PMID 28277316, 23669361, 28360196
A0A0R4J0N8: listed by OmniPath ligrecextra; stimulation; PMID 32239134, 28360196
Gpr85 (Probable G protein-coupled receptor 85): listed by ConnectomeDB2025; inferred from the human pair; PMID 30204129

Ligand: Cxcl14
Protein name: C-X-C motif chemokine 14